SETP15 (Homo sapiens): relations recorded in Comparative Toxicogenomics Database

SETP15 is affected by cadmium dichloride [PMID 26472689].